Organism: Corynebacterium glutamicum (strain R)

Sub-pathway: L-histidine from 5-phospho-alpha-D-ribose 1-diphosphate
Step 1 of 9: ATP phosphoribosyltransferase, gene hisG (cgR_1564), UniProt A4QE90, EC 2.4.2.17
  1-(5-phospho-beta-D-ribosyl)-ATP + diphosphate = 5-phospho-alpha-D-ribose 1-diphosphate + ATP [RHEA:18473]
  Cofactors: Mg(2+)
  Regulation: Feedback inhibited by histidine.
  Location: Cytoplasm
  Evidence for the pathway: by sequence model
Step 2 of 9: Phosphoribosyl-ATP pyrophosphatase, gene hisE (cgR_1565), UniProt A4QE91, EC 3.6.1.31
  1-(5-phospho-beta-D-ribosyl)-ATP + H2O = 1-(5-phospho-beta-D-ribosyl)-5'-AMP + diphosphate + H(+) [RHEA:22828]
  Location: Cytoplasm
  Evidence for the pathway: by sequence model
Step 3 of 9: Phosphoribosyl-AMP cyclohydrolase, gene hisI (cgR_1977), UniProt A4QFF8, EC 3.5.4.19
  1-(5-phospho-beta-D-ribosyl)-5'-AMP + H2O = 1-(5-phospho-beta-D-ribosyl)-5-[(5-phospho-beta-D-ribosylamino)methylideneamino]imidazole-4-carboxamide [RHEA:20049]
  Cofactors: Mg(2+), Zn(2+)
  Location: Cytoplasm
  Evidence for the pathway: by sequence model
Step 5 of 9: Imidazole glycerol phosphate synthase subunit HisF, gene hisF (cgR_1978), UniProt A4QFF9, EC 4.3.2.10
  5-[(5-phospho-1-deoxy-D-ribulos-1-ylimino)methylamino]-1-(5-phospho-beta-D-ribosyl)imidazole-4-carboxamide + L-glutamine = D-erythro-1-(imidazol-4-yl)glycerol 3-phosphate + 5-amino-1-(5-phospho-beta-D-ribosyl)imidazole-4-carboxamide + L-glutamate + H(+) [RHEA:24793]
  Location: Cytoplasm
  Function: IGPS catalyzes the conversion of PRFAR and glutamine to IGP, AICAR and glutamate. The HisF subunit catalyzes the cyclization activity that produces IGP and AICAR from PRFAR using the ammonia provided by the HisH subunit.
  Evidence for the pathway: by sequence model
Step 6 of 9: Imidazoleglycerol-phosphate dehydratase, gene hisB (cgR_1984), UniProt A4QFG5, EC 4.2.1.19
  D-erythro-1-(imidazol-4-yl)glycerol 3-phosphate = 3-(imidazol-4-yl)-2-oxopropyl phosphate + H2O [RHEA:11040]
  Location: Cytoplasm
  Evidence for the pathway: by sequence model
Step 7 of 9: Histidinol-phosphate aminotransferase, gene hisC (cgR_1985), UniProt A4QFG6, EC 2.6.1.9
  L-histidinol phosphate + 2-oxoglutarate = 3-(imidazol-4-yl)-2-oxopropyl phosphate + L-glutamate [RHEA:23744]
  Cofactors: pyridoxal 5'-phosphate
  Evidence for the pathway: by sequence model

Pathway: L-histidine biosynthesis (amino-acid biosynthesis) in Corynebacterium glutamicum (strain R).
